Possible Homo sapiens genes, matched automatically to the figure's text: IFNG, JAK1, TYK2, BAX, IRF1, IRF9, TAP1, PSMB8

Caption: Significantly affected canonical pathway “Interferon signaling”, as determined by IPA™ analysis. Red indicates highly up-regulated proteins, light green indicates down-regulated, grey represents not significantly affected, and white represents molecules known to be part of the pathway but not identified by SILAC.
Paper: HeLa cell response proteome alterations induced by mammalian reovirus T3D infection. Kevin M Coombs. Virol J. 2013;10:202-202. PMC3847587, Figure 5
Pathway figure: Significantly affected canonical pathway “Interferon signaling”, as determined by IPA™ analysis
